Splicing and non-sense-mediated decay factors

Organism: Plasmodium falciparum 3D7
Source: Malaria Parasite Metabolic Pathways (MPMP)

Category: Genetic Information Processing > Transcription - RNA modification and degradation

Proteins in the map:
- PF3D7_1414800: small nuclear ribonucleoprotein-associated protein B, putative
- PF3D7_1125500: small nuclear ribonucleoprotein Sm D1, putative
- PF3D7_0218500: small nuclear ribonucleoprotein Sm D2, putative
- PF3D7_0909800
- PF3D7_1350200: small nuclear ribonucleoprotein E, putative
- PF3D7_1126900: small nuclear ribonucleoprotein F, putative
- PF3D7_0822300: small nuclear ribonucleoprotein G, putative
- PF3D7_0520300
- PF3D7_0819900: U6 snRNA-associated Sm-like protein LSm3, putative
- PF3D7_1107000: U6 snRNA-associated Sm-like protein LSm4, putative
- PF3D7_1443300: U6 snRNA-associated Sm-like protein LSm5, putative
- PF3D7_1325000: U6 snRNA-associated Sm-like protein LSm6, putative
- PF3D7_1209200: U6 snRNA-associated Sm-like protein LSm7, putative
- PF3D7_0829300
- PF3D7_1367100: U1 small nuclear ribonucleoprotein 70 kda homolog, putative
- PF3D7_1306900: U1 small nuclear ribonucleoprotein A, putative
- PF3D7_0812700: U1 small nuclear ribonucleoprotein c, putative
- PF3D7_1369700: U2 small nuclear ribonucleoprotein A', putative
- PF3D7_0935000: U2 small nuclear ribonucleoprotein B'', putative
- PF3D7_1119300: splicing factor U2AF small subunit, putative
- PF3D7_1468800
- PF3D7_0623600: splicing factor-like protein, putative
- PF3D7_1474500: splicing factor 3A subunit 1, putative
- PF3D7_0619900
- PF3D7_0924700: splicing factor 3A subunit 3, putative
- PF3D7_0308900
- PF3D7_1461600: splicing factor 3B subunit 2, putative
- PF3D7_1234800: splicing factor 3B subunit 3, putative
- PF3D7_1420000: splicing factor 3B subunit 4, putative
- PF3D7_1355800: splicing factor 3B subunit 5, putative
- PF3D7_1018600: trna wybutosine-synthesizing protein, putative
- PF3D7_1224900: splicing factor 3B subunit 6, putative
- PF3D7_0518500: ATP-dependent RNA helicase DDX23, putative
- PF3D7_1031600: gametocyte exported protein 15 conserved Plasmodium protein, unknown function
- PF3D7_1003800
- PF3D7_0422500: pre-mRNA-splicing helicase BRR2, putative
- PF3D7_1231500: mitosis protein dim1, putative
- PF3D7_0405400: pre-mRNA-processing-splicing factor 8, putative
- PF3D7_1110200: pre-mRNA-processing factor 6, putative
- PF3D7_0822800: U5 small nuclear ribonucleoprotein 40 kda protein, putative
- PF3D7_1309300: U4/U6 small nuclear ribonucleoprotein PRP3, putative
- PF3D7_1123900: 13 kda ribonucleoprotein-associated protein, putative
- PF3D7_1343900: U4/U6 small nuclear ribonucleoprotein PRP4, putative
- PF3D7_0409100
- PF3D7_0804800: peptidyl-prolyl cis-trans isomerase
- PF3D7_0323700: U4/U6.U5 tri-snRNP-associated protein 1, putative
- PF3D7_1317000: U4/U6.U5 tri-snRNP-associated protein 2, putative
- PF3D7_0818000: U4/U6.U5 small nuclear ribonucleoprotein, putative
- PF3D7_0308600: pre-mRNA-processing factor 19, putative
- PF3D7_0403700: pre-mRNA-splicing factor CLF1, putative
- PF3D7_1033600: pre-mRNA-splicing factor cef1, putative
- PF3D7_1472000: pre-mRNA-splicing factor ISY1, putative
- PF3D7_0614400: pre-mRNA-splicing factor CWF7, putative
- PF3D7_1235900: pre-mRNA-splicing factor SYF1, putative
- PF3D7_0302000
- PF3D7_0218700: pre-mRNA-processing protein 45, putative
- PF3D7_0522800: pre-mRNA-splicing factor BUD31, putative
- PF3D7_1451500: pre-mRNA-splicing factor CWF18, putative
- PF3D7_1352700: intron-binding protein aquarius, putative
- PF3D7_0722500: pre-mRNA-splicing factor CWC15, putative
- PF3D7_1015100: cwc16 domain-containing protein, putative
- PF3D7_0528700: peptidyl-prolyl cis-trans isomerase
- PF3D7_1030100: pre-mRNA-splicing factor ATP-dependent RNA helicase PRP22, putative
- PF3D7_0209800
- PF3D7_0508700: pre-mRNA-processing ATP-dependent RNA helicase PRP5, putative
- PF3D7_0610100: pre-mRNA-splicing factor SLU7, putative
- PF3D7_1364300: pre-mRNA-splicing factor ATP-dependent RNA helicase PRP16
- PF3D7_1220100: pre-mRNA-processing factor 17, putative
- PF3D7_0922700: pre-mRNA-splicing factor 18, putative
- PF3D7_1005500: regulator of nonsense transcripts 1, putative
- PF3D7_0925800: regulator of nonsense transcripts 2, putative
- PF3D7_1327700: regulator of nonsense transcripts 3B, putative
- PF3D7_0517300: serine/arginine-rich splicing factor 1
- PF3D7_0503300: serine/arginine-rich splicing factor 12
- PF3D7_0606500: polypyrimidine tract binding protein, putative
- PF3D7_1022400: serine/arginine-rich splicing factor 4
